Adenosylcobalamin(coenzymeB12) exchange in an organism that the file does not name
Subsystem of OptFlux repository model iAK692, a genome-scale metabolic model of an organism that the file does not name. It holds 1 reaction.

reaction | equation | compartment | EC | gene rule | PMID
ADOCBLtex | coenzymeB12 [cytosol] <-> coenzymeB12 [extra_organism] | several | - | - | - Closed in the default model.